Sco-GEM: D-sorbitol biosynthesis I
Organism: Streptomyces coelicolor A3(2)
1 reaction and 1 gene.
The model file names no subsystems; reactions are grouped by the subsystem or pathway that their identifiers have in BiGG, VMH, KEGG or MetaCyc, so a group may be only a fragment of its pathway.

1. sorbitol-6-phosphatase;sorbitol-6-phosphate phosphatase, EC 3.1.3.50
   H2O + Sorbitol 6-phosphate <=> Phosphate + D-Sorbitol  (cytoplasm)
   Genes: G_SCO2346